Autosomal dominant sensory ataxia
KEGG disease H02101
Category: Nervous system disease

Autosomal dominant sensory ataxia (ADSA) is a rare genetic condition that results in a progressive ataxia. ADSA is suggested to be caused by degeneration of the posterior columns of the spinal cord. The mutation in the RNF170 gene causes ADSA.

[Genes]
  (SNAX1) RNF170 (ring finger protein 170)

[Classification]
  Human diseases in ICD-11 classification > 08 Diseases of the nervous system > Movement disorders > 8A03  Ataxic disorders

[Cross-references]
  ICD-11: 8A03.1Y
  MeSH: C563818
  OMIM: 608984

[References]
  Moeller JJ et al. Autosomal dominant sensory ataxia: a neuroaxonal dystrophy. Acta Neuropathol 116:331-6 (2008) doi:10.1007/s00401-008-0362-6
  Valdmanis PN et al. A mutation in the RNF170 gene causes autosomal dominant sensory ataxia. Brain 134:602-7 (2011) doi:10.1093/brain/awq329
